Coenzyme A biosynthesis in Vibrio cholerae serotype O1 (strain M66-2)

Class: Cofactor biosynthesis

Sub-pathway: CoA from (R)-pantothenate
Step 4 of 5: Phosphopantetheine adenylyltransferase, gene coaD (VCM66_0210), UniProt C3LQI4, EC 2.7.7.3
  (R)-4'-phosphopantetheine + ATP + H(+) = 3'-dephospho-CoA + diphosphate [RHEA:19801]
  Cofactors: Mg(2+)
  Location: Cytoplasm
  Function: Reversibly transfers an adenylyl group from ATP to 4'-phosphopantetheine, yielding dephospho-CoA (dPCoA) and pyrophosphate.
  Evidence for the pathway: by sequence model
